Reaction pattern (SMIRKS) and its reactant and product patterns
[H][#8:2][C:7]([#6:11]-[#6:12]-[#6:13]=[#6:14])([#6:3]([H])([H])-[#6:4](-[#8-:6])=[O:5])[#6:9]-[#6:8](-[#8-:15])=[O:10]
[#8-:15]-[#6:8](=[O:10])-[#6:9]-[#6:7](=[O:2])-[#6:11]-[#6:12]-[#6:13]=[#6:14].[#6:3]-[#6:4](-[#8-:6])=[O:5]

Rule 3-Hydroxy-3-isohexenylglutaconyl-CoA > 7-Methyl-3-oxo-6-octenoyl-CoA + Acetate: [H][#8:2][C:7]([#6:11]-[#6:12]-[#6:13]=[#6:14])([#6:3]([H])([H])-[#6:4](-[#8-:6])=[O:5])[#6:9]-[#6:8](-[#8-:15])=[O:10]>>[#8-:15]-[#6:8](=[O:10])-[#6:9]-[#6:7](=[O:2])-[#6:11]-[#6:12]-[#6:13]=[#6:14].[#6:3]-[#6:4](-[#8-:6])=[O:5]